Receptor: Enpep
Organism: Mus musculus
Protein name: Glutamyl aminopeptidase

Ligands in cell-cell communication lists:
1. Agt (Angiotensinogen): listed by LIANA mouse consensus
2. Slitrk1 (SLIT and NTRK-like protein 1): listed by LIANA mouse consensus